A KEGG module

## Reaction steps
(1) Uroporphyrinogen III => Precorrin 2. 2 S-Adenosyl-L-methionine + Uroporphyrinogen III <=> 2 S-Adenosyl-L-homocysteine + Precorrin 2 (R03194, EC 2.1.1.107); catalysed by uroporphyrin-III C-methyltransferase / precorrin-2 dehydrogenase / sirohydrochlorin ferrochelatase (cysG, K02302), uroporphyrin-III C-methyltransferase (cobA, K02303), uroporphyrinogen III methyltransferase / synthase (cobA-hemD, K13542). Genes: Arabidopsis UPM1; E. coli cysG.
(2) Precorrin 2 => Sirohydrochlorin. Precorrin 2 + NAD+ <=> Sirohydrochlorin + NADH + H+ (R03947, EC 1.3.1.76); catalysed by uroporphyrin-III C-methyltransferase / precorrin-2 dehydrogenase / sirohydrochlorin ferrochelatase (cysG, K02302), precorrin-2 dehydrogenase / sirohydrochlorin ferrochelatase (MET8, K02304), precorrin-2 dehydrogenase (sirC, K24866). Genes: budding yeast MET8; E. coli cysG.
(3) Sirohydrochlorin => Cobalt-sirohydrochlorin. Sirohydrochlorin + Cobalt ion <=> Cobalt-sirohydrochlorin + 2 H+ (R05807, EC 4.99.1.3); catalysed by sirohydrochlorin cobaltochelatase (cbiK, K02190), sirohydrochlorin cobaltochelatase (cbiX, K03795), sirohydrochlorin cobalto/nickelchelatase (cfbA, K22011).
(4) Cobalt-sirohydrochlorin => Cobalt-factor III. Cobalt-sirohydrochlorin + S-Adenosyl-L-methionine <=> Cobalt-factor III + S-Adenosyl-L-homocysteine (R05808, EC 2.1.1.151); catalysed by precorrin-2/cobalt-factor-2 C20-methyltransferase (cobI-cbiL, K03394).
(5) Cobalt-factor III => Cobalt-precorrin 4. S-Adenosyl-L-methionine + Cobalt-factor III + Reduced acceptor <=> S-Adenosyl-L-homocysteine + Cobalt-precorrin 4 + Acceptor (R11580, EC 2.1.1.272); catalysed by precorrin-3B C17-methyltransferase / cobalt-factor III methyltransferase (cobJ, cbiH, K05934), cobalt-precorrin 5A hydrolase / cobalt-factor III methyltransferase / precorrin-3B C17-methyltransferase (cbiGH-cobJ, K13541), cobalt-factor III methyltransferase (cbiH60, K21479).
(6) Cobalt-precorrin 4 => Cobalt-precorrin 5A. Cobalt-precorrin 4 + S-Adenosyl-L-methionine <=> Cobalt-precorrin 5A + S-Adenosyl-L-homocysteine (R05810, EC 2.1.1.271); catalysed by precorrin-4/cobalt-precorrin-4 C11-methyltransferase (cobM, cbiF, K05936).
(7) Cobalt-precorrin 5A => Cobalt-precorrin 5B. Cobalt-precorrin 5A + H2O <=> Cobalt-precorrin 5B + Acetaldehyde (R07772, EC 3.7.1.12); catalysed by cobalt-precorrin 5A hydrolase (cbiG, K02189), cobalt-precorrin 5A hydrolase / cobalt-factor III methyltransferase / precorrin-3B C17-methyltransferase (cbiGH-cobJ, K13541).
(8) Cobalt-precorrin 5B => Cobalt-precorrin 6. Cobalt-precorrin 5B + S-Adenosyl-L-methionine <=> Cobalt-precorrin 6 + S-Adenosyl-L-homocysteine (R07773, EC 2.1.1.195); catalysed by cobalt-precorrin-5B (C1)-methyltransferase (cbiD, K02188).
(9) Cobalt-precorrin 6 => Cobalt-dihydro-precorrin 6. Cobalt-precorrin 6 + NADH + H+ <=> Cobalt-dihydro-precorrin 6 + NAD+ (R05812, EC 1.3.1.106); catalysed by precorrin-6A/cobalt-precorrin-6A reductase (cobK-cbiJ, K05895).
(10) Cobalt-dihydro-precorrin 6 => Cobalt-precorrin 7. Cobalt-dihydro-precorrin 6 + S-Adenosyl-L-methionine <=> Cobalt-precorrin 7 + S-Adenosyl-L-homocysteine + CO2 (R07774, EC 2.1.1.196); catalysed by precorrin-6B C5,15-methyltransferase / cobalt-precorrin-6B C5,C15-methyltransferase (cobL-cbiET, K00595), cobalt-precorrin-6B (C15)-methyltransferase (cbiT, K02191).
(11) Cobalt-precorrin 7 => Cobalt-precorrin 8. Cobalt-precorrin 7 + S-Adenosyl-L-methionine <=> Cobalt-precorrin 8 + S-Adenosyl-L-homocysteine (R07775, EC 2.1.1.289); catalysed by precorrin-6B C5,15-methyltransferase / cobalt-precorrin-6B C5,C15-methyltransferase (cobL-cbiET, K00595), cobalt-precorrin-7 (C5)-methyltransferase (cbiE, K03399).
(12) Cobalt-precorrin 8 => Cobyrinate. Cobalt-precorrin 8 <=> Cobyrinate (R05814, EC 5.4.99.60); catalysed by precorrin-8X/cobalt-precorrin-8 methylmutase (cobH-cbiC, K06042).
(13) Cobyrinate => Cob(II)yrinate a,c diamide. Cobyrinate + 2 L-Glutamine + 2 ATP + 2 H2O <=> Cob(II)yrinate a,c diamide + 2 L-Glutamate + 2 ADP + 2 Orthophosphate (R05815, EC 6.3.5.11); catalysed by cobyrinic acid a,c-diamide synthase (cobB-cbiA, K02224).

## Required orthologs, block by block
(1) [uroporphyrin-III C-methyltransferase / precorrin-2 dehydrogenase / sirohydrochlorin ferrochelatase (cysG, K02302) or [uroporphyrin-III C-methyltransferase (cobA, K02303) or uroporphyrinogen III methyltransferase / synthase (cobA-hemD, K13542)]], then [precorrin-2 dehydrogenase / sirohydrochlorin ferrochelatase (MET8, K02304) or precorrin-2 dehydrogenase (sirC, K24866)]
(2) sirohydrochlorin cobaltochelatase (cbiK, K02190) or sirohydrochlorin cobaltochelatase (cbiX, K03795) or sirohydrochlorin cobalto/nickelchelatase (cfbA, K22011)
(3) precorrin-2/cobalt-factor-2 C20-methyltransferase (cobI-cbiL, K03394)
(4) precorrin-3B C17-methyltransferase / cobalt-factor III methyltransferase (cobJ, cbiH, K05934) or cobalt-precorrin 5A hydrolase / cobalt-factor III methyltransferase / precorrin-3B C17-methyltransferase (cbiGH-cobJ, K13541) or cobalt-factor III methyltransferase (cbiH60, K21479)
(5) precorrin-4/cobalt-precorrin-4 C11-methyltransferase (cobM, cbiF, K05936)
(6) cobalt-precorrin 5A hydrolase (cbiG, K02189) or cobalt-precorrin 5A hydrolase / cobalt-factor III methyltransferase / precorrin-3B C17-methyltransferase (cbiGH-cobJ, K13541)
(7) cobalt-precorrin-5B (C1)-methyltransferase (cbiD, K02188)
(8) precorrin-6A/cobalt-precorrin-6A reductase (cobK-cbiJ, K05895)
(9) cobalt-precorrin-6B (C15)-methyltransferase (cbiT, K02191), then [cobalt-precorrin-7 (C5)-methyltransferase (cbiE, K03399) or precorrin-6B C5,15-methyltransferase / cobalt-precorrin-6B C5,C15-methyltransferase (cobL-cbiET, K00595)]
(10) precorrin-8X/cobalt-precorrin-8 methylmutase (cobH-cbiC, K06042)
(11) cobyrinic acid a,c-diamide synthase (cobB-cbiA, K02224)

## Logical definition
(K02302,(K02303,K13542) (K02304,K24866)) (K02190,K03795,K22011) K03394 (K05934,K13541,K21479) K05936 (K02189,K13541) K02188 K05895 (K02191 K03399,K00595) K06042 K02224

Name of this module: Cobalamin biosynthesis, anaerobic, uroporphyrinogen III => sirohydrochlorin => cobyrinate a,c-diamide
KEGG module M00924
Class: Pathway modules > Metabolism of cofactors and vitamins > Cofactor and vitamin metabolism

## Pathways
Porphyrin metabolism (map00860)
Metabolic pathways (map01100)
Biosynthesis of cofactors (map01240)

## References
Moore SJ and Warren MJ. The anaerobic biosynthesis of vitamin B12. Biochem Soc Trans 40:581-6 (2012) doi:10.1042/BST20120066
Frank S et al. Anaerobic synthesis of vitamin B12: characterization of the early steps in the pathway. Biochem Soc Trans 33:811-4 (2005) doi:10.1042/BST0330811
Bryant DA et al. Biosynthesis of the modified tetrapyrroles-the pigments of life. J Biol Chem 295:6888-6925 (2020) doi:10.1074/jbc.REV120.006194
